TEX35 (Homo sapiens): relations recorded in Comparative Toxicogenomics Database

TEX35 is affected by aflatoxin B1 [PMID 27153756]; copper(II) sulfate [PMID 19549813]; cyclosporin A [PMID 27989131]; paracetamol [PMID 26690555]; propanal [PMID 26079696].